MNXR103070: Propanal:ferredoxin oxidoreductase

Reaction: propanoate + Ferredoxin (reduced form 4:2) = Ferredoxin (oxidized form 4:2) + propanal + H2O
Not balanced or not checked.
Compounds:
- propanoate (MNXM1094052; chebi:17272), C3H5O2, charge -1, SMILES CCC(=O)[O-]
- Ferredoxin (reduced form 4:2) (MNXM145542; biggM:fdxr_42)
- Ferredoxin (oxidized form 4:2) (MNXM145541; biggM:fdxo_42)
- propanal (MNXM821; chebi:17153), C3H6O, charge 0, SMILES CCC=O
- H2O (WATER; mnx:WATER), H2O, charge 0, SMILES [H]O[H]

The same reaction in each source database:
- BiGG PPAAFDOR (Propanal:ferredoxin oxidoreductase): 3 H+ + Propionate (n-C3:0) + Ferredoxin (reduced form 4:2) = H2O H2O + Propanal + Ferredoxin (oxidized form 4:2)
